MNXR183554: exodeoxyribonuclease I

Reaction: Deoxy-Ribonucleoside-Monophosphates = H2O
Not balanced or not checked.
EC numbers: 3.1.11.1 (exodeoxyribonuclease I); 3.1.11.2 (exodeoxyribonuclease III)

The same reaction in each source database:
- ModelSEED rxn40586: H2O = Deoxy-Ribonucleoside-Monophosphates
